# MalR regulon

Organism: Bacteroides cellulosilyticus DSM 14838
Source: RegPrecise 3
Regulator type: Transcription factor
Regulation mode: repressor
Size: 11 genes in 4 operons
Method: comparative genomics reconstruction; positions are relative to the first gene's start codon

Regulated operons:
Operon susC-susD-SusE-susF-COG3867-PF00128
  Site: CTGTGCAATCGTTTGCACTG at -184 (score 5.7)
  susC (BACCELL_05446): SusC, outer membrane protein involved in starch binding
  susD (BACCELL_05445): SusD, outer membrane protein
  SusE (BACCELL_05444): Outer membrane protein SusE
  susF (BACCELL_05443): Outer membrane protein SusF
  COG3867 (BACCELL_05442): Arabinogalactan endo-1,4-beta-galactosidase
  PF00128 (BACCELL_05441): Glycosyl hydrolase, family 13, catalytic domain
Operon susB
  Site: TTATGCAAACGTTTGCCGGT at -114 (score 5.7)
  susB (BACCELL_03487): Alpha-glucosidase SusB (EC 3.2.1.20)
Operon malR-malP
  Site: GTTTGCAAACGTTTGCGCAA at -2 (score 5.6)
  malR (BACCELL_05464): Predicted maltose-responsive transcriptional regulator, LacI family
  malP (BACCELL_05465): Predicted maltose transporter, GPH family
Operon glgB-COG3408
  Site: TCATGCAACCGTTTGCATTA at -105 (score 5.8)
  glgB (BACCELL_05433): 1,4-alpha-glucan branching enzyme (EC 2.4.1.18)
  COG3408 (BACCELL_05432): Glycogen debranching enzyme

Biological process: Maltose utilization
Effector: Maltose
Regulator family: LacI
Regulator locus tag: BACCELL_05464
Regulog: MalR - Bacteroidaceae
